EC 2.1.1.146, (iso)eugenol O-methyltransferase (SABIO-RK enzyme)
Other names: S-adenosyl-L-methionine:isoeugenol O-methyltransferase
Class: Transferases > Transferring one-carbon groups > Methyltransferases

Reactions measured:
- S-Adenosyl-L-methionine + Eugenol <-> S-Adenosyl-L-homocysteine + Eugenol methyl ether
- S-Adenosyl-L-methionine + Isoeugenol <-> S-Adenosyl-L-homocysteine + Methylisoeugenol
- S-Adenosyl-L-methionine + Chavicol <-> S-Adenosyl-L-homocysteine + Estragole
- S-Adenosyl-L-methionine + Caffeate <-> S-Adenosyl-L-homocysteine + Ferulate